A lipid-related gene of Macaca mulatta (LIPID MAPS Proteome Database).

The entry described above is ETNK1, ethanolamine kinase 1-like (Macaca mulatta).